4-hydroxyacetophenone
Oryctolagus cuniculus, Comparative Toxicogenomics Database, MeSH C031335

4-hydroxyacetophenone binds to protein:
- PYGM (PMID 15236443)
